(S)-lactate (Homo sapiens): relations recorded in Recon X
Pathway Commons derived these pairs by rule from the database's reactions. Any PMIDs belong to those reactions, and may not test the pair.

(S)-lactate is produced from (S)-lactaldehyde [PMID 2296157, 6487654, 15987839]; pyruvate [PMID 1996957, 2440048, 3435492, 7449128, 9927705, 11276087 and 8 more].
(S)-lactate is used to produce pyruvate [PMID 1996957, 2440048, 3435492, 7449128, 9927705, 11276087 and 8 more].